Pathway figure: Melanopsin Regulates Both Sleep-Promoting and Arousal-Promoting Responses to Light
Paper: Melanopsin Regulates Both Sleep-Promoting and Arousal-Promoting Responses to Light. Violetta Pilorz, et al. PLoS Biol. 2016 Jun;14(6):e1002482. PMC4898879, F7
Possible Homo sapiens genes, matched automatically to the figure's text: CORT, MICE, OPN4

Caption: In response to blue light, M1 pRGC projections to the SCN result in activation of the adrenal gland via the ANS. This alertness promoting pathway is associated with corticosterone release and increased waking. This pathway is strongly activated by blue light due to the spectral sensitivity of melanopsin which peaks ~480 nm. Loss of melanopsin results in reduced activation of this pathway, resulting in enhanced sleep induction. Additional arousal-promoting pathways undoubtedly contribute to this response. By contrast, green light results in activation of the sleep-promoting VLPO pathway, most likely via non-M1 melanopsin pRGCs that are more dependent upon rod and cone input. As melanopsin plays a critical role in rod and cone adaptation, under bright light conditions, loss of melanopsin results in attenuated sleep induction via this pathway. Moreover, the resultant saturation of rod and cone pathways also results in a loss of chromatic responses.
